2,2',3',4,4',5-hexachlorobiphenyl
Oryctolagus cuniculus, Comparative Toxicogenomics Database, MeSH C029790

Interactions in context:
- [2,4,4'-trichlorobiphenyl co-treated with 2,4,5,2',5'-pentachlorobiphenyl co-treated with 2,3',4,4',5-pentachlorobiphenyl co-treated with 2,2',3',4,4',5-hexachlorobiphenyl co-treated with 2,4,5,2',4',5'-hexachlorobiphenyl co-treated with PCB 180] results in increased expression of CYP1A1 mRNA (PMID 15808785)
- [2,4,4'-trichlorobiphenyl co-treated with 2,4,5,2',5'-pentachlorobiphenyl co-treated with 2,3',4,4',5-pentachlorobiphenyl co-treated with 2,2',3',4,4',5-hexachlorobiphenyl co-treated with 2,4,5,2',4',5'-hexachlorobiphenyl co-treated with PCB 180] results in increased expression of CYP1B1 mRNA (PMID 15808785)
- [2,4,4'-trichlorobiphenyl co-treated with 2,4,5,2',5'-pentachlorobiphenyl co-treated with 2,3',4,4',5-pentachlorobiphenyl co-treated with 2,2',3',4,4',5-hexachlorobiphenyl co-treated with 2,4,5,2',4',5'-hexachlorobiphenyl co-treated with PCB 180] results in increased expression of HIF1A mRNA (PMID 15808785)
- [2,4,4'-trichlorobiphenyl co-treated with 2,4,5,2',5'-pentachlorobiphenyl co-treated with 2,3',4,4',5-pentachlorobiphenyl co-treated with 2,2',3',4,4',5-hexachlorobiphenyl co-treated with 2,4,5,2',4',5'-hexachlorobiphenyl co-treated with PCB 180] results in increased expression of KDR mRNA (PMID 15808785)
- [2,4,4'-trichlorobiphenyl co-treated with 2,4,5,2',5'-pentachlorobiphenyl co-treated with 2,3',4,4',5-pentachlorobiphenyl co-treated with 2,2',3',4,4',5-hexachlorobiphenyl co-treated with 2,4,5,2',4',5'-hexachlorobiphenyl co-treated with PCB 180] results in increased expression of PTGS2 mRNA (PMID 15808785)
